SSMEM1 (Homo sapiens): relations recorded in Comparative Toxicogenomics Database

SSMEM1 is affected by 2,3,7,8-tetrachlorodibenzodioxine [PMID 26159488]; 4-\{[(5,5,8,8-tetramethyl-5,6,7,8-tetrahydronaphthalen-2-yl)carbonyl]amino\}benzoic acid [PMID 16982809]; Arsenic [PMID 25304211]; Rosiglitazone [PMID 16982809]; S-(1,2-dichlorovinyl)-L-cysteine [PMID 35811015]; benzo[a]pyrene [PMID 27901495]; endosulfan [PMID 26159488].